Organism: Homo sapiens

Steps in order:

Step 1: Activated FGFR1 mutants bind FRS2
After activation, FGFR mutants are presumed to recruit FRS2 (also known as FRS2alpha). This has been demonstrated in some cases (see for instance Ahmed, 2008; Weiss, 2010; Dutt, 2008; Dutt, 2011; Cha, 2009; Qing, 2009; Bai, 2010 ) and is inferred to occur in others by analogy with the wild-type receptor.
Inputs: FRS2 + Activated FGFR1 mutants
Outputs: Activated FGFR1 mutants:FRS2
Takes place in: plasma membrane
Where:
  Activated FGFR1 mutants = any of Activated overexpressed FGFR1 homodimers, Activated FGFR1 mutant dimers with enhanced kinase activity, Activated FGFR1c P252X mutants, Plasma membrane p-Y FGFR1 fusion dimers
  Activated overexpressed FGFR1 homodimers = any of Activated overexpressed FGFR1b homodimer, Activated overexpressed FGFR1c homodimer
  Activated overexpressed FGFR1b homodimer = complex of 2 p-8Y-FGFR1b
  p-8Y-FGFR1b: with O4'-phospho-L-tyrosine at 463, O4'-phospho-L-tyrosine at 583, O4'-phospho-L-tyrosine at 585, O4'-phospho-L-tyrosine at 653, O4'-phospho-L-tyrosine at 654, O4'-phospho-L-tyrosine at 730, O4'-phospho-L-tyrosine at 766, O4'-phospho-L-tyrosine at 776
  Activated overexpressed FGFR1c homodimer = complex of 2 p-8Y-FGFR1c
  p-8Y-FGFR1c: with O4'-phospho-L-tyrosine at 463, O4'-phospho-L-tyrosine at 583, O4'-phospho-L-tyrosine at 585, O4'-phospho-L-tyrosine at 653, O4'-phospho-L-tyrosine at 654, O4'-phospho-L-tyrosine at 730, O4'-phospho-L-tyrosine at 766, O4'-phospho-L-tyrosine at 776
  Activated FGFR1 mutant dimers with enhanced kinase activity = any of p-8Y-FGFR1 K656E dimer, p-8Y-FGFR1 N546K dimer, p-8Y-FGFR1 R576W dimer
  p-8Y-FGFR1 K656E dimer = complex of 2 p-8Y-FGFR1 K656E
  p-8Y-FGFR1 K656E: with O4'-phospho-L-tyrosine at 766, O4'-phospho-L-tyrosine at 463, O4'-phospho-L-tyrosine at 583, O4'-phospho-L-tyrosine at 585, O4'-phospho-L-tyrosine at 653, O4'-phospho-L-tyrosine at 654, O4'-phospho-L-tyrosine at 730, O4'-phospho-L-tyrosine at 776
  p-8Y-FGFR1 N546K dimer = complex of 2 p-8Y-FGFR1 N546K
  p-8Y-FGFR1 N546K: with O4'-phospho-L-tyrosine at 766, O4'-phospho-L-tyrosine at 463, O4'-phospho-L-tyrosine at 583, O4'-phospho-L-tyrosine at 585, O4'-phospho-L-tyrosine at 653, O4'-phospho-L-tyrosine at 654, O4'-phospho-L-tyrosine at 730, O4'-phospho-L-tyrosine at 776
  p-8Y-FGFR1 R576W dimer = complex of 2 p-8Y- FGFR1 R576W
  p-8Y- FGFR1 R576W: with O4'-phospho-L-tyrosine at 766, O4'-phospho-L-tyrosine at 463, O4'-phospho-L-tyrosine at 583, O4'-phospho-L-tyrosine at 585, O4'-phospho-L-tyrosine at 653, O4'-phospho-L-tyrosine at 654, O4'-phospho-L-tyrosine at 730, O4'-phospho-L-tyrosine at 776
  Activated FGFR1c P252X mutants = complex of 2 FGFR1c-binding FGFs, HS, p-8Y-FGFR1c P252X dimers
  FGFR1c-binding FGFs = any of FGF1, FGF2(143-288), FGF4, FGF5-1, FGF6, FGF8-1, FGF9, FGF17-1, FGF20, GalNAc-T178-FGF23(25-251)
  GalNAc-T178-FGF23(25-251): with O-(N-acetylamino)galactosyl-L-threonine at 178
  HS = heparan sulfate
  p-8Y-FGFR1c P252X dimers = any of p-8Y-FGFR1c P252S dimer, p-8Y-FGFR1c P252T dimer, p-8Y-FGFR1c P252R dimer
  p-8Y-FGFR1c P252S dimer = complex of 2 p-8Y-FGFR1c P252S
  p-8Y-FGFR1c P252S: with O4'-phospho-L-tyrosine at 463, O4'-phospho-L-tyrosine at 583, O4'-phospho-L-tyrosine at 585, O4'-phospho-L-tyrosine at 653, O4'-phospho-L-tyrosine at 654, O4'-phospho-L-tyrosine at 730, O4'-phospho-L-tyrosine at 766, O4'-phospho-L-tyrosine at 776
  p-8Y-FGFR1c P252T dimer = complex of 2 p-8Y-FGFR1c P252T
  p-8Y-FGFR1c P252T: with O4'-phospho-L-tyrosine at 463, O4'-phospho-L-tyrosine at 583, O4'-phospho-L-tyrosine at 585, O4'-phospho-L-tyrosine at 653, O4'-phospho-L-tyrosine at 654, O4'-phospho-L-tyrosine at 730, O4'-phospho-L-tyrosine at 766, O4'-phospho-L-tyrosine at 776
  p-8Y-FGFR1c P252R dimer = complex of 2 p-8Y-FGFR1-1 P252R
  p-8Y-FGFR1-1 P252R: with O4'-phospho-L-tyrosine at 463, O4'-phospho-L-tyrosine at 583, O4'-phospho-L-tyrosine at 585, O4'-phospho-L-tyrosine at 653, O4'-phospho-L-tyrosine at 654, O4'-phospho-L-tyrosine at 730, O4'-phospho-L-tyrosine at 766, O4'-phospho-L-tyrosine at 776
  Plasma membrane p-Y FGFR1 fusion dimers = any of ERLIN2(1-185):p-8Y FGFR1(c.-88-822) fusion dimer, p-6Y FGFR1(22-763):TACC1(571-805) fusion dimer, BAG4(1-126):p-8Y FGFR1(208-822) fusion dimer
  ERLIN2(1-185):p-8Y FGFR1(c.-88-822) fusion dimer = complex of 2 ERLIN2(1-186)-p-8Y FGFR1(c.-88-p.822) fusion
  ERLIN2(1-186)-p-8Y FGFR1(c.-88-p.822) fusion: with Replacement of residues 186 to 186 by MVSLKRRIELTVEYPWRCGALSPTSNCRTG, Insertion of residues 1 to 822 at 187 from UniProt:P11362 FGFR1, O4'-phospho-L-tyrosine at 463, O4'-phospho-L-tyrosine at 583, O4'-phospho-L-tyrosine at 585, O4'-phospho-L-tyrosine at 653, O4'-phospho-L-tyrosine at 654, O4'-phospho-L-tyrosine at 730, O4'-phospho-L-tyrosine at 766, O4'-phospho-L-tyrosine at 776
  p-6Y FGFR1(22-763):TACC1(571-805) fusion dimer = complex of 2 p-6Y-FGFR1(22-763):TACC1(571-805) fusion
  p-6Y-FGFR1(22-763):TACC1(571-805) fusion: with Insertion of residues 571 to 805 at 764 from UniProt:O75410 TACC1, O4'-phospho-L-tyrosine at 463, O4'-phospho-L-tyrosine at 583, O4'-phospho-L-tyrosine at 585, O4'-phospho-L-tyrosine at 653, O4'-phospho-L-tyrosine at 654, O4'-phospho-L-tyrosine at 730
  BAG4(1-126):p-8Y FGFR1(208-822) fusion dimer = complex of 2 BAG4(1-126)-p-8Y-FGFR1(208-822) fusion
  BAG4(1-126)-p-8Y-FGFR1(208-822) fusion: with Insertion of residues 208 to 822 at 127 from UniProt:P11362-1 FGFR1, O4'-phospho-L-tyrosine at 463, O4'-phospho-L-tyrosine at 583, O4'-phospho-L-tyrosine at 585, O4'-phospho-L-tyrosine at 653, O4'-phospho-L-tyrosine at 654, O4'-phospho-L-tyrosine at 730, O4'-phospho-L-tyrosine at 766, O4'-phospho-L-tyrosine at 776
  Activated FGFR1 mutants:FRS2 = complex of FRS2, Activated FGFR1 mutants
References, PMID: 21160078, 19381019, 20709759, 21666749, 18373495, 18552176, 19103595
Next: step 2

Step 2: Activated FGFR1 mutants phosphorylate FRS2
After recruitment to activated FGFR mutants, FRS2 is believed to be phosphorylated, potentially on all 6 of the tyrosines phosphorylated by wild-type FGFRs. Phosphorylation of FRS2 by FGFR has been demonstrated in some cases (see for instance Qing, 2009; Bai, 2010; Ahmed, 2008; Raffioni, 1998) and is inferred to occur in others based on activation of downstream signaling modules (reviewed in Wesche, 2011; Turner and Grose, 2010).
Inputs: Activated FGFR1 mutants:FRS2 [plasma membrane] + 6 ATP [cytosol]
Outputs: Activated FGFR1 mutants:p-FRS2 [plasma membrane] + 6 ADP [cytosol]
Catalysed by: Activated FGFR1 mutants:FRS2 [plasma membrane], protein tyrosine kinase activity (EC 2.7.10.2)
Where:
  Activated FGFR1 mutants:p-FRS2 = complex of p-6Y-FRS2(1-508), Activated FGFR1 mutants
  p-6Y-FRS2(1-508): with O4'-phospho-L-tyrosine at 436, O4'-phospho-L-tyrosine at 196, O4'-phospho-L-tyrosine at 306, O4'-phospho-L-tyrosine at 349, O4'-phospho-L-tyrosine at 392, O4'-phospho-L-tyrosine at 471
References, PMID: 19381019, 21711248, 20709759, 21666749, 17505008, 18373495, 20094046, 9857065
Next: step 3, step 9

Step 3: Activated FGFR1 mutants:p-FRS2 binds GRB2:GAB1:PIK3R1
FGFR1-amplified cells derived from lung cancer patients show phosphorylation of AKT and S6, demonstrating the activation of the PI3K signaling pathway in these lines. Inhibition of FGFR1 phosphorylation by treatment with the in vitro reagent PD173074 did not abrogate the phosphorylation of these substrates, however, indicating that the PI3K pathway is not the major signaling pathway activated by amplified FGFR1 (Weiss, 2010; Dutt, 2011). Activation of the PI3K pathway has also been demonstrated downstream of other FGFR mutants (see for instance, Agazie, 2003; Kunii, 2008, Takeda, 2007; Byron, 2008; Demiroglu, 2001; Guasch, 2001; Chen, 2004); however not all mutants activate the PI3K pathway to the same extent and in the case of the rhabdomyosarcoma FGFR4 mutants K535 and E550, phosphorylation of AKT is actually reduced compared to wild-type signaling (Taylor, 2009).
Inputs: Activated FGFR1 mutants:p-FRS2 [plasma membrane] + GRB2:GAB1:PIK3R1 [cytosol]
Outputs: Activated FGFR1 mutants:p-FRS2:GRB2:GAB1:PIK3R1 [plasma membrane]
Where:
  GRB2:GAB1:PIK3R1 = complex of GRB2:GAB1, PIK3R1
  GRB2:GAB1 = complex of GAB1, GRB2-1
  Activated FGFR1 mutants:p-FRS2:GRB2:GAB1:PIK3R1 = complex of Activated FGFR1 mutants:p-FRS2, GRB2:GAB1:PIK3R1
References, PMID: 21160078, 21666749, 18381441, 17505008, 14534538, 11689702, 19809159, 15448205, 18757403, 11739186
Next: step 4

Step 4: Activated FGFR1 mutants:p-FRS2:GRB2:GAB1:PIK3R1 binds PIK3CA
Activation of the PI3K pathway has been demonstrated downstream of a number of FGFR mutants (reviewed in Wesche, 2001; see for instance, Agazie, 2003; Kunii, 2008; Takeda, 2007; Chen, 2004; Demiroglu, 2001; Guasch, 2001; Byron, 2008), and is presumed to occur in a manner analogous to the wild-type receptor.
Inputs: PIK3CA [cytosol] + Activated FGFR1 mutants:p-FRS2:GRB2:GAB1:PIK3R1 [plasma membrane]
Outputs: Activated FGFR1 mutants:p-FRS2:GRB2:GAB1:PI3K [plasma membrane]
Where:
  Activated FGFR1 mutants:p-FRS2:GRB2:GAB1:PI3K = complex of PIK3CA, Activated FGFR1 mutants:p-FRS2:GRB2:GAB1:PIK3R1
References, PMID: 21711248, 17505008, 14534538, 11689702, 18757403, 15448205, 11739186
Next: step 5

Step 5: Activated FGFR1 mutant-associated PI3K phosphorylates PIP2 to PIP3
Once recruited to the activated receptor, PI3K phosphorylates PIP2 to PIP3, leading to activation of AKT signaling. PI3K signaling has been demonstrated in ZMYM2-, FOP- and BCR-FGFR1 fusions (Chen, 2004; Demiroglu, 2001; Guasch, 2001), as well as downstream of a number of other FGFR mutants (see for instance, Byron, 2008; Kunii, 2008; Agazie, 2003; Takeda, 2007).
Inputs: PIP2 [plasma membrane] + ATP [cytosol]
Outputs: PIP3 [plasma membrane] + ADP [cytosol]
Catalysed by: Activated FGFR1 mutants:p-FRS2:GRB2:GAB1:PI3K [plasma membrane], 1-phosphatidylinositol-4,5-bisphosphate 3-kinase activity (active unit: PIK3CA) (EC 2.7.1.153)
Where:
  PIP2 = 1-phosphatidyl-1D-myo-inositol 4,5-bisphosphate(5-)
  PIP3 = 1-phosphatidyl-1D-myo-inositol 3,4,5-trisphosphate(7-)
References, PMID: 18381441, 17505008, 14534538, 11689702, 18757403, 15448205, 11739186

Step 6: Activated FGFR1 mutants and fusions bind PLCG1
Although it has not been rigourously established, there is some evidence that PLC-gamma signaling may be activated after autophosphorylation of some FGFR mutants, analagous to the wild type receptor (see for instance, Hart, 2000; Chen, 2005; Cha, 2008; di Martino, 2009; Gartside, 2009; Cross, 2000; Hatch, 2006). The extent to which each of the mutants activates this pathway and to which proliferation and tumorigenesis relies on PLC-gamma dependent signaling, remains to be more firmly established. FGFR1 fusions with ZMYM2, BCR, FGFR1OP and TRIM24 all result in recruitment and phosphorylation of PLCgamma, and where mutational studies have been performed, mutation of the PLCgamma binding site Y766 has been shown to abrogate this signaling (Guasch, 2001; Roumiantsev, 2004, Lelievre, 2008, Chase, 2007). In the case of BCR-FGFR1 and ZMYM2-FGFR1, mutation of the PLCgamma binding site significantly decreased the transformative phenotype of the FGFR1 fusion (Roumiantsev, 2004).
Inputs: Activated FGFR1 mutants and fusions [cytosol] + PIP3 [plasma membrane] + PLCG1 [plasma membrane]
Outputs: Activated FGFR1 mutants and fusions:PLCG1 [cytosol]
Where:
  Activated FGFR1 mutants and fusions = any of cytosolic activated FGFR1 fusion mutants, Activated FGFR1 mutants
  cytosolic activated FGFR1 fusion mutants = any of cytosolic p-FGFR1 fusion mutant dimers, pY177-BCR-p-FGFR1 fusion mutant dimer
  cytosolic p-FGFR1 fusion mutant dimers = any of BCR-p-FGFR1 fusion mutant dimer, CEP110-p-FGFR1, FGFR1OP-p-FGFR1 fusion mutant dimer, FGFR1OP2-p-FGFR1 fusion mutant dimer, TRIM24-p-FGFR1 fusion mutant dimer, ZMYM2-p-FGFR1 fusion mutant dimer, CUX1-p-FGFR1 fusion mutant dimer, CPSF6-p-FGFR1 fusion mutant dimer, LRRFIP1-p-FGFR1 fusion mutant dimer, MYO18A-p-FGFR1 fusion mutant dimer
  BCR-p-FGFR1 fusion mutant dimer = complex of 2 BCR-p-FGFR1 fusion
  BCR-p-FGFR1 fusion: with Insertion of residues 429 to 822 at 585 from UniProt:P11362 FGFR1, O4'-phospho-L-tyrosine at 766, O4'-phospho-L-tyrosine
  CEP110-p-FGFR1 = complex of 2 CNTRL-p-FGFR1 fusion
  CNTRL-p-FGFR1 fusion: with Insertion of residues 429 to 822 at 809 from UniProt:P11362 FGFR1, O4'-phospho-L-tyrosine at 766, O4'-phospho-L-tyrosine
  FGFR1OP-p-FGFR1 fusion mutant dimer = complex of 2 FOP-p-FGFR1 fusion (CEP43)
  FOP-p-FGFR1 fusion (CEP43): with Insertion of residues 429 to 822 at 164 from UniProt:P11362 FGFR1, O4'-phospho-L-tyrosine at 766, O4'-phospho-L-tyrosine
  FGFR1OP2-p-FGFR1 fusion mutant dimer = complex of 2 FGFR1OP2-p-2Y-FGFR1 fusion
  FGFR1OP2-p-2Y-FGFR1 fusion: with Insertion of residues 429 to 822 at 133 from UniProt:P11362 FGFR1, O4'-phospho-L-tyrosine at 766, O4'-phospho-L-tyrosine
  TRIM24-p-FGFR1 fusion mutant dimer = complex of 2 TRIM24-p-2Y-FGFR1 fusion
  TRIM24-p-2Y-FGFR1 fusion: with Insertion of residues 429 to 822 at 627 from UniProt:P11362 FGFR1, O4'-phospho-L-tyrosine at 766, O4'-phospho-L-tyrosine
  ZMYM2-p-FGFR1 fusion mutant dimer = complex of 2 ZMYM2(1-913)-p-FGFR1(429-822) fusion
  ZMYM2(1-913)-p-FGFR1(429-822) fusion: with Insertion of residues 429 to 822 at 914 from UniProt:P11362 FGFR1, O4'-phospho-L-tyrosine at 766, O4'-phospho-L-tyrosine
  CUX1-p-FGFR1 fusion mutant dimer = complex of 2 CUX1-p-2Y-FGFR1 fusion
  CUX1-p-2Y-FGFR1 fusion: with Insertion of residues 429 to 822 at 340 from UniProt:P11362 FGFR1, O4'-phospho-L-tyrosine at 766, O4'-phospho-L-tyrosine
  CPSF6-p-FGFR1 fusion mutant dimer = complex of 2 CPSF6-p-2Y-FGFR1 fusion
  CPSF6-p-2Y-FGFR1 fusion: with Insertion of residues 429 to 822 at 491 from UniProt:P11362 FGFR1, O4'-phospho-L-tyrosine at 766, O4'-phospho-L-tyrosine
  LRRFIP1-p-FGFR1 fusion mutant dimer = complex of 2 LRRFIP1-p-2Y-FGFR1 fusion
  LRRFIP1-p-2Y-FGFR1 fusion: with Insertion of residues 429 to 822 at 250 from UniProt:P11362 FGFR1, O4'-phospho-L-tyrosine at 766, O4'-phospho-L-tyrosine
  MYO18A-p-FGFR1 fusion mutant dimer = complex of 2 MYO18A-p-2Y-FGFR1 fusion
  MYO18A-p-2Y-FGFR1 fusion: with Insertion of residues 429 to 822 at 1692 from UniProt:P11362 FGFR1, O4'-phospho-L-tyrosine at 766, O4'-phospho-L-tyrosine
  pY177-BCR-p-FGFR1 fusion mutant dimer = complex of 2 p-Y177-BCR-p-FGFR1 fusion
  p-Y177-BCR-p-FGFR1 fusion: with Insertion of residues 429 to 822 at 585 from UniProt:P11362 FGFR1, O4'-phospho-L-tyrosine at 766, O4'-phospho-L-tyrosine at 177, O4'-phospho-L-tyrosine
  Activated FGFR1 mutants and fusions:PLCG1 = complex of Activated FGFR1 mutants and fusions, PIP3, PLCG1
References, PMID: 15050920, 17698633, 18337450, 11689702, 19147536, 18412956, 10918587, 16844695, 16091734, 10652257, 19749790
Follows, from another pathway: Phosphorylation of cytosolic FGFR1 fusion dimers
Next: step 7

Step 7: Activated FGFR1 mutants and fusions phosphorylate PLCG1
By analogy with the wild-type pathway, PLC-gamma is presumed to be phosphorylated by activated FGFR mutants, resulting in PLC-gamma activation, stimulation of phosphatidyl inositol hydrolysis and generation of two second messengers, diacylglycerol and inositol (1,4,5) P3.
Inputs: Activated FGFR1 mutants and fusions:PLCG1 + 4 ATP
Outputs: 4 ADP + Activated FGFR1 mutants and fusion:p-PLCG1
Takes place in: cytosol
Catalysed by: Activated FGFR1 mutants and fusions:PLCG1, protein tyrosine kinase activity (active unit: cytosolic activated FGFR1 fusion mutants) (EC 2.7.10.2)
Where:
  Activated FGFR1 mutants and fusion:p-PLCG1 = complex of Activated FGFR1 mutants and fusions, p-PLCG1
  p-PLCG1: with O4'-phospho-L-tyrosine at 472, O4'-phospho-L-tyrosine at 771, O4'-phospho-L-tyrosine at 783, O4'-phospho-L-tyrosine at 1253
References, PMID: 10579907
Next: step 8

Step 8: p-4Y- PLCG1 dissociates from activated FGFR1 mutants and fusions
Dissociation from the activated receptor quickly follows phosphorylation of PLC-gamma. Phosphorylated PLC-gamma catalyzes the hydrolysis of phosphatidylinositol(4, 5)bisphosphate to generate two second messengers, diacylglycerol and inositol (1,4,5) triphosphate.
Inputs: Activated FGFR1 mutants and fusion:p-PLCG1 [cytosol]
Outputs: Activated FGFR1 mutants and fusions [cytosol] + p-PLCG1 [plasma membrane]
References, PMID: 10579907

Step 9: Activated FGFR1 mutants:p-FRS2 binds GRB2-SOS1
Activation of FGFR mutants has in some cases been shown to result in phosphorylation of both FRS2 (also known as FRS2alpha) and ERK1/2, suggesting activation of the MAPK pathway through wild-type like recruitment of the GRB2-SOS1 complex (reviewed in Wesche, 2011; see for instance, Weiss, 2010; Dutt, 2011; Raffioni, 1998; Hart, 2000).
Inputs: Activated FGFR1 mutants:p-FRS2 [plasma membrane] + GRB2-1:SOS1 [cytosol]
Outputs: FGFR1 mutants:p-FRS2:GRB2:SOS1 [plasma membrane]
Where:
  GRB2-1:SOS1 = complex of GRB2-1, SOS1
  FGFR1 mutants:p-FRS2:GRB2:SOS1 = complex of Activated FGFR1 mutants:p-FRS2, GRB2-1:SOS1
References, PMID: 21160078, 21711248, 21666749, 10918587, 9857065
Next: step 10

Step 10: Activated FGFR1 mutants:p-FRS2:GRB2:SOS1 activates RAS nucleotide exchange
Activation of Erk1/2 downstream of FGFR mutants suggests that, as is the case for WT FGFR, FGFR mutant-associated SOS1 activates RAS nucleotide exchange from the inactive GDP-bound to the active GTP-bound state (see for instance, Weiss, 2010; Dutt, 2011; Raffioni, 1998; Cha, 2009; Hart, 2000; Turner, 2010; Kunii, 2008; Byron, 2008; Roidl, 2010; Chesi, 2001; Ronchetti, 2001; reviewed in Wesche, 2011).
Inputs: p21 RAS:GDP [plasma membrane] + GTP [cytosol]
Outputs: GDP [cytosol] + p21 RAS:GTP [plasma membrane]
Catalysed by: FGFR1 mutants:p-FRS2:GRB2:SOS1 [plasma membrane], guanyl-nucleotide exchange factor activity
Where:
  p21 RAS:GDP = complex of GDP, mature p21 RAS
  mature p21 RAS = any of S-Farn-Me-PalmS KRAS4A, S-Farn-Me PalmS NRAS, S-Farn-Me-2xPalmS HRAS, S-Farn-Me KRAS4B
  S-Farn-Me-PalmS KRAS4A: with S-farnesyl-L-cysteine methyl ester at 186, S-palmitoyl-L-cysteine at 180
  S-Farn-Me PalmS NRAS: with S-farnesyl-L-cysteine methyl ester at 186, S-palmitoyl-L-cysteine at 181
  S-Farn-Me-2xPalmS HRAS: with S-farnesyl-L-cysteine methyl ester at 186, S-palmitoyl-L-cysteine at 181, S-palmitoyl-L-cysteine at 184
  S-Farn-Me KRAS4B: with S-farnesyl-L-cysteine methyl ester at 185
  p21 RAS:GTP = complex of GTP, mature p21 RAS
References, PMID: 11157491, 21160078, 21711248, 21666749, 18381441, 19946327, 18757403, 11429702, 20179196, 9857065, 19103595

Members (sub-pathways included) (38): BAG4, BCR, CEP43, CNTRL, CPSF6, CUX1, ERLIN2, FGF1, FGF17, FGF2, FGF20, FGF23, FGF4, FGF5, FGF6, FGF8, FGF9, FGFR1, FGFR1OP2, FRS2, GAB1, GAB2, GRB2, HRAS, KRAS, LRRFIP1, MYO18A, NRAS, PIK3CA, PIK3R1, PLCG1, SOS1, STAT1, STAT3, STAT5A, STAT5B, TRIM24, ZMYM2

Pathway: Signaling by FGFR1 in disease
Reactome R-HSA-5655302

Parent pathway: Signaling by FGFR in disease
Child pathways:
- FGFR1 mutant receptor activation

The FGFR1 gene has been shown to be subject to activating mutations, chromosomal rearrangements and gene amplification leading to a variety of proliferative and developmental disorders depending on whether these events occur in the germline or arise somatically (reviewed in Webster and Donoghue, 1997; Burke, 1998; Cunningham, 2007; Wesche, 2011; Greulich and Pollock, 2011).
Activating mutation P252R in FGFR1 is associated with the development of Pfeiffer syndrome, characterized by craniosynostosis (premature fusion of several sutures in the skull) and broadened thumbs and toes (Muenke, 1994; reviewed in Cunningham, 2007). This residue falls in a highly conserved Pro-Ser dipeptide between the second and third Ig domains of the extracellular region of the receptor. The mutation is thought to increase the number of hydrogen bonds formed with the ligand and to thereby increase ligand-binding affinity (Ibrahimi, 2004a). Unlike other FGF receptors, few activating point mutations in the FGFR1 coding sequence have been identified in cancer. Point mutations in the Ig II-III linker analagous to the P252R Pfeiffer syndrome mutation have been identified in lung cancer and melanoma (Ruhe, 2007; Davies, 2005), and two kinase-domain mutations in FGFR1 have been identified in glioblastoma (Rand, 2005, Network TCGA, 2008).
In contrast, FGFR1 is a target of chromosomal rearrangements in a number of cancers. FGFR1 has been shown to be recurrently translocated in the 8p11 myeloproliferative syndrome (EMS), a pre-leukemic condition also known as stem cell leukemia/lymphoma (SCLL) that rapidly progresses to leukemia. This translocation fuses the kinase domain of FGFR1 with the dimerization domain of one of 10 identified fusion partners, resulting in the constitutive dimerization and activation of the kinase (reviewed in Jackson, 2010).
Amplification of the FGFR1 gene has been implicated as a oncogenic factor in a range of cancers, including breast, ovarian, bladder, lung, oral squamous carcinomas, and rhabdomyosarcoma (reviewed in Turner and Grose, 2010; Wesche, 2011; Greulich and Pollock, 2011), although there are other candidate genes in the amplified region and the definitive role of FGFR1 has not been fully established.
More recently, FGFR1 fusion proteins have been identified in a number of cancers; these are thought to undergo constitutive ligand-independent dimerization and activation based on dimerization motifs found in the fusion partners (reviewed in Parker, 2014).
References, PMID: 18056464, 7874169, 17552943, 21367659, 14613973, 21711248, 16140923, 9538690, 18772890, 20094046, 20226962, 24588013, 9154000